RHEA:57080: S-methyl-1-thioxylulose 5-phosphate methylthiotransferase

Enzyme classification: EC 2.8.4.6, S-methyl-1-thioxylulose 5-phosphate methylthiotransferase
Equation: S-methyl-1-thio-D-xylulose 5-phosphate + glutathione = S-(methylsulfanyl)glutathione + 1-deoxy-D-xylulose 5-phosphate
Left side:
- S-methyl-1-thio-D-xylulose 5-phosphate [1-methylthio-D-xylulose 5-phosphate(2−)]: CHEBI:141466; formula C6H11O7PS, charge -2; SMILES CSCC(=O)[C@@H](O)[C@H](O)COP(=O)([O-])[O-]
- glutathione [glutathionate(1−)]: CHEBI:57925; formula C10H16N3O6S, charge -1; SMILES [NH3+][C@@H](CCC(=O)N[C@@H](CS)C(=O)NCC(=O)[O-])C(=O)[O-]
Right side:
- S-(methylsulfanyl)glutathione [S-methylthio glutathione(1−)]: CHEBI:141468; formula C11H18N3O6S2, charge -1; SMILES CSSC[C@H](NC(=O)CC[C@H]([NH3+])C(=O)[O-])C(=O)NCC(=O)[O-]
- 1-deoxy-D-xylulose 5-phosphate [1-deoxy-D-xylulose 5-phosphate(2−)]: CHEBI:57792; formula C5H9O7P, charge -2; SMILES CC(=O)[C@@H](O)[C@H](O)COP(=O)([O-])[O-]
Reaction SMILES (left to right): CSCC(=O)[C@@H](O)[C@H](O)COP(=O)([O-])[O-].[NH3+][C@@H](CCC(=O)N[C@@H](CS)C(=O)NCC(=O)[O-])C(=O)[O-]>>CSSC[C@H](NC(=O)CC[C@H]([NH3+])C(=O)[O-])C(=O)NCC(=O)[O-].CC(=O)[C@@H](O)[C@H](O)COP(=O)([O-])[O-]
Status: approved, chemically balanced.
Cross-references: MetaCyc RXN-21333; KEGG R12946

Enzymes curated in Swiss-Prot (1 proteins, 1 organisms):
- Rhodospirillum rubrum (strain ATCC 11170 / ATH 1.1.1 / DSM 467 / LMG 4362 / NCIMB 8255 / S1): cupin, 1-methylthio-D-xylulose 5-phosphate methylsulfurylase (Q2RSU5; physiological direction left-to-right; experimental; PMID:23035785, PMID:23042035)

Literature: PMID:23042035, PMID:25705145, PMID:23035785, PMID:29636438
